alpha-D-GlcNAc-(1->4)-beta-D-Gal-(1->3)-alpha-D-GlcNAc-PP-undecaprenol (cpd47330) in ModelSEED biochemistry

formula C77H126N2O22P2, charge -2, mass 1493.79; SMILES CC(=O)N[C@H]1[C@@H](O[C@@H]2[C@H](O)[C@@H](O)[C@H](O[C@H]3[C@H](O)[C@@H](CO)O[C@H](OP(=O)([O-])OP(=O)([O-])OC/C=C(/C)CC/C=C(/C)CC/C=C(/C)CC/C=C(/C)CC/C=C(/C)CC/C=C(/C)CC/C=C(/C)CC/C=C(/C)CC/C=C(\C)CC/C=C(\C)CCC=C(C)C)[C@@H]3NC(C)=O)O[C@@H]2CO)O[C@H](CO)[C@@H](O)[C@@H]1O; InChIKey HZCBFFHKQKIJFE-OUCFCLJKSA-L

Synonyms: N-acetyl-alpha-D-glucosaminyl-(1->4)-beta-D-galactopyranosyl-(1->3)-N-acetyl-alpha-D-glucosaminyl-diphospho-ditrans,octacis-undecaprenol

MetaCyc CPD-23833

Formed in:
- UDP-N-acetylglucosamine + beta-D-Gal-(1->3)-alpha-D-GlcNAc-diphospho-ditrans,octacis-undecaprenol <=> UDP + H+ + alpha-D-GlcNAc-(1->4)-beta-D-Gal-(1->3)-alpha-D-GlcNAc-PP-undecaprenol (rxn59638)
Consumed in:
- UDP-D-galactopyranose + alpha-D-GlcNAc-(1->4)-beta-D-Gal-(1->3)-alpha-D-GlcNAc-PP-undecaprenol <=> UDP + H+ + beta-D-Gal-(1->4)-alpha-D-GlcNAc-(1->4)-beta-D-Gal-(1->3)-alpha-D-GlcNAc-PP-undecaprenol (rxn60403)